aprE
Bacillus subtilis 168, DBTBS 4.1

Genes; Synonyms; Direction; Genome position; function, COG ID and conserved groups, where given
aprE; sprE; -; 1104423..1105568; COG1404O
Operon evidence: Northern blotting; upstream and downstream genes are on the opposite strand
Reference: Genbank Y14083, Ferrari E, et al.: Genetics and biotechnology of Bacilli, vol.2 pp.39-44 (1988)
Comments:
Binding factor
Regulation; Location; Absolute position; Binding seq.(cis-element); Experimental evidence
AbrB; Negative; -59:+18; 1105609..1105685; AAAATCATCTCAAAAAAATGGGTCTACTAAAATATTATTCCATCTATTACAATAAATTCACAGAATAGTCTTTTAAG
Ferrari E, et al. (1986): DB RG Ferrari E, et al. (1988): Genetics and biotechnology of Bacilli, vol.2 pp.39-44: DP NB Strauch MA, et al. (1989): GS FT Ogura M, et al. (2003): DB RG
DegU; Positive; -83:-24; 1105645..1105704; GATATACCTAAATAGAGATAAAATCATCTCAAAAAAATGGGTCTACTAAAATATTATTCC
Kunst F, et al. (1974): serine protease activity; DB Ayusawa D, et al. (1975): protease activity; DB Yoneda Y & Maruo B (1975): serine protease activity; DB Lepesant JA, et al. (1976): Microbiology-1976, edited by David Schlessinger; pages 58-69: DB, serine protease activity Ferrari E, et al. (1986): DB RG Tanaka T & Kawata M (1988): serine protease activity; DB Henner DJ, et al. (1988): Genetics and biotechnology of Bacilli, vol.2 pp.3-9: DP RG Mukai K, et al. (1992): DP DB OV RG Ogura M, et al. (2003): RG DB GS Shimane K & Ogura M (2004): SDM DB RG Kobayashi K, et al. (2010): AR HB DB GS
Hpr; Negative; -324:-295; 1105921..1105950; AGTTTATTTTTCAGAATACTTTTATCATCA
Higerd TB, et al. (1972): serine protease activity Ferrari E, et al. (1986): DB RG Henner DJ, et al. (1988): DP RG DB NB PE Henner DJ, et al. (1988): Genetics and biotechnology of Bacilli, vol.2 pp.3-9: DP RG Kallio PT, et al. (1991): GS FT Abe S. et al. (2009): Disruption of glnA, glutamine synthetase gene
Hpr; Negative; -292:-267; 1105893..1105918; CTTTGAAAAAATATCACGATAATATC
Higerd TB, et al. (1972): serine protease activity Ferrari E, et al. (1986): DB RG Henner DJ, et al. (1988): DP RG DB NB PE Henner DJ, et al. (1988): Genetics and biotechnology of Bacilli, vol.2 pp.3-9: DP RG Kallio PT, et al. (1991): GS FT
Hpr; Negative; -79:-59; 1105685..1105705; TGATATACCTAAATAGAGATA
Higerd TB, et al. (1972): serine protease activity Ferrari E, et al. (1986): DB RG Henner DJ, et al. (1988): DP RG DB NB PE Henner DJ, et al. (1988): Genetics and biotechnology of Bacilli, vol.2 pp.3-9: DP RG Kallio PT, et al. (1991): GS FT
Hpr; Negative; -35:-14; 1105640..1105661; TACTAAAATATTATTCCATCTA
Higerd TB, et al. (1972): serine protease activity Ferrari E, et al. (1986): DB RG Henner DJ, et al. (1988): DP RG DB NB PE Henner DJ, et al. (1988): Genetics and biotechnology of Bacilli, vol.2 pp.3-9: DP RG Kallio PT, et al. (1991): GS FT Abe S. et al. (2009): Disruption of glnA, glutamine synthetase gene
SigA; Promoter; -59:+18; 1105609..1105685; AAAATCATCTCAAAAAAATGGGTCTACTAAAATATTATTCCATCTATTACAATAAATTCACAGAATAGTCTTTTAAG
Henner DJ, et al. (1988): PE NB DP Ferrari E, et al. (1988): RG PE DP NB Park SS, et al. (1989): DP S1, in-vitro transcription assay
SinR; Negative; -265:-220; 1105846..1105891; ATTGTTCTCACGGAAGCACACGCAGGTCATTTGAACGAATTTTTTC
Gaur NK, et al. (1991): DP GS FT Olmos J, et al. (1997): DB RG Ogura M, et al. (2003): DB RG
TenA; Positive; ND; ND; ND
Pang AS, et al. (1991): DB
Terminator sequence; Absolute position; Position from stop codon; Free energy [kcal/mol]
Downstream of
AAAAAGAAGCAGGTTCCTCCATACCTGCTTCTTTTTATTTGTCAGC >>>>>>>>> <<<<<<<<<
aprE
